MNXR187367: bicozamycin:H+ antiport

Reaction: PMF (MNXM01) [side 1] + bicozamycin (MNXM44247) [side 2] = PMF (MNXM01) [side 2] + bicozamycin (MNXM44247) [side 1]
Mass and charge balanced. Transport between compartments.
Compounds:
- PMF (MNXM01; mnx:PMF), H, charge 1, SMILES [H+]
- bicozamycin (MNXM44247; chebi:60584), C12H18N2O7, charge 0, SMILES C=C1CCO[C@]2([C@@H](O)[C@@](C)(O)CO)NC(=O)[C@@]1(O)NC2=O

The same reaction in each source database:
- MetaCyc TRANS-RXN-340 (bicozamycin:H+ antiport): bicozamycin [inside] + H+ [outside] <=> bicozamycin [outside] + H+ [inside]
- ModelSEED rxn47282 (bicozamycin:H+ antiport): H+ [outside] + Bicozamycin [inside] = H+ [inside] + Bicozamycin [outside]
